SNX24 (sorting nexin 24)
Signalling relations curated in SPIKE. Organism: Homo sapiens.

Interacts with: SH3GL3 (IP) [PMID 16169070, 16713569]